# RPGRIP1
Organism: Homo sapiens
Identifier: Q96KN7
Protein name: X-linked retinitis pigmentosa GTPase regulator-interacting protein 1

Regulation collected from pathway and interaction resources:
- FOXP3 (Forkhead box protein P3) regulates transcription of RPGRIP1 [HTRIdb; PMID 20554955]
- Binding partners, no direction known: NPHP4 [HINT, HPRD, IntAct; PMID 16339905, 21224891]

Intercellular roles and location: intracellular